Biotin biosynthesis in Rhodopseudomonas palustris (strain HaA2)

Class: Cofactor biosynthesis

Sub-pathway: biotin from 7,8-diaminononanoate
Step 1 of 2: ATP-dependent dethiobiotin synthetase BioD, gene bioD (RPB_4343), UniProt Q2IRY0, EC 6.3.3.3
  (7R,8S)-7,8-diammoniononanoate + CO2 + ATP = (4R,5S)-dethiobiotin + ADP + phosphate + 3 H(+) [RHEA:15805]
  Cofactors: Mg(2+)
  Location: Cytoplasm
  Evidence for the pathway: by sequence model
Step 2 of 2: Biotin synthase, gene bioB (RPB_3331), UniProt Q2IUT3, EC 2.8.1.6
  (4R,5S)-dethiobiotin + (sulfur carrier)-SH + 2 reduced [2Fe-2S]-[ferredoxin] + 2 S-adenosyl-L-methionine = (sulfur carrier)-H + biotin + 2 5'-deoxyadenosine + 2 L-methionine + 2 oxidized [2Fe-2S]-[ferredoxin] [RHEA:22060]
  Cofactors: [4Fe-4S] cluster, [2Fe-2S] cluster
  Evidence for the pathway: by sequence model
